# Staphylococcus phage nucleoside 2-deoxyribosyltransferase
KEGG ortholog K27914
